SLC27A2
Type: protein
Organism: Homo sapiens
Identifier: O14975
Protein name: Long-chain fatty acid transport protein 2

Targets:
1. SLC27A2 up-regulates the quantity of fatty acyl-CoA (small molecule) by chemical modification. PMID 10198260
2. SLC27A2 up-regulates the quantity of Fatty acid (stimulus) by relocalization. PMID 28457600